EC 3.4.16.5: carboxypeptidase C

Other names: carboxypeptidase Y; cathepsin A; lysosomal protective protein; serine-type carboxypeptidase I
Class: Hydrolases (EC 3.-.-.-) > Acting on peptide bonds (peptidases) (EC 3.4.-.-) > Serine-type carboxypeptidases (EC 3.4.16.-)
Reaction catalysed:
- Release of a C-terminal amino acid with broad specificity
Comments:
- Carboxypeptidases of broad specificity with optimum pH 4.5-6.0, inhibited by the action of diisopropyl fluorophosphate, and sensitive to thiol-blocking reagents.
- This enzyme is probably also identical to lysosomal tyrosine carboxypeptidase.
- Belongs to peptidase family S10.
- Formerly EC 3.4.12.1, EC 3.4.12.12, EC 3.4.16.1, EC 3.4.16.3 and EC 3.4.21.13.

Swiss-Prot proteins (59 in 51 organisms):
- Ajellomyces capsulatus (strain G186AR / H82 / ATCC MYA-2454 / RMSCC 2432) (Darling's disease fungus) (Histoplasma capsulatum): CPYA (C0NX46)
- Ajellomyces dermatitidis (strain ER-3 / ATCC MYA-2586) (Blastomyces dermatitidis): CPYA (C5GEU5)
- Apis mellifera (Honeybee): C9WMM5
- Arthroderma otae (strain ATCC MYA-4605 / CBS 113480) (Microsporum canis): CPYA (C5FWJ1)
- Aspergillus clavatus (strain ATCC 1007 / CBS 513.65 / DSM 816 / NCTC 3887 / NRRL 1 / QM 1276 / 107): cpyA (A1CUJ5)
- Aspergillus fischeri (strain ATCC 1020 / DSM 3700 / CBS 544.65 / FGSC A1164 / JCM 1740 / NRRL 181 / WB 181) (Neosartorya fischeri): cpyA (A1DP75)
- Aspergillus flavus (strain ATCC 200026 / FGSC A1120 / IAM 13836 / NRRL 3357 / JCM 12722 / SRRC 167): cpyA (B8NXS9)
- Aspergillus fumigatus (strain ATCC MYA-4609 / CBS 101355 / FGSC A1100 / Af293) (Neosartorya fumigata): cpyA (Q5VJG9)
- Aspergillus nidulans (strain FGSC A4 / ATCC 38163 / CBS 112.46 / NRRL 194 / M139) (Emericella nidulans): cpyA (Q96VC4)
- Aspergillus niger (strain ATCC MYA-4892 / CBS 513.88 / FGSC A1513): cpyA (A5AB21)
- Aspergillus oryzae (strain ATCC 42149 / RIB 40) (Yellow koji mold): cpyA (Q2TYA1)
- Aspergillus terreus (strain NIH 2624 / FGSC A1156): cpyA (Q0CSD3)
- Blastomyces gilchristii (strain SLH14081) (Blastomyces dermatitidis): CPYA (C5K1Y9)
- Bos taurus (Bovine): CTSA (Q3MI05)
- Botrytis cinerea (strain B05.10) (Noble rot fungus) (Botryotinia fuckeliana): CPYA (A6RUD7)
- Caenorhabditis elegans: ctsa-4.1 (Q09991)
- Candida albicans (Yeast): CPY1 (P30574)
- Chaetomium globosum (strain ATCC 6205 / CBS 148.51 / DSM 1962 / NBRC 6347 / NRRL 1970) (Soil fungus): CPYA (Q2H9G6)
- Coccidioides posadasii (strain C735) (Valley fever fungus): cpyA (C5P212)
- Colletotrichum graminicola (strain M1.001 / M2 / FGSC 10212) (Maize anthracnose fungus) (Glomerella graminicola): CPYA (E3QR43)
- Fusarium vanettenii (strain ATCC MYA-4622 / CBS 123669 / FGSC 9596 / NRRL 45880 / 77-13-4) (Fusarium solani subsp. pisi): CPYA (C7YQJ2)
- Histoplasma mississippiense (Darling's disease fungus): CPYA (A6RGA0)
- Homo sapiens (Human): CTSA (P10619)
- Hordeum vulgare (Barley): CBP1 (P07519), CBP3 (P21529)
- Komagataella phaffii (strain GS115 / ATCC 20864) (Yeast) (Pichia pastoris): PRC1 (P52710)
- Leptosphaeria maculans (strain JN3 / isolate v23.1.3 / race Av1-4-5-6-7-8) (Blackleg fungus) (Phoma lingam): CPYA (E5A7I6)
- Mus musculus (Mouse): Ctsa (P16675)
- Nannizzia gypsea (strain ATCC MYA-4604 / CBS 118893) (Arthroderma gypseum): CPYA (E4USS9)
- Neurospora crassa (strain ATCC 24698 / 74-OR23-1A / CBS 708.71 / DSM 1257 / FGSC 987): cpyA (Q7RXW8)
- Oryza sativa subsp. japonica (Rice): CBP1 (P37890), CBP3 (P37891)
- Paracoccidioides brasiliensis (strain Pb03): CPYA (C0SGX7)
- Paracoccidioides brasiliensis (strain Pb18): CPYA (C1GG77)
- Paracoccidioides lutzii (strain ATCC MYA-826 / Pb01) (Paracoccidioides brasiliensis): CPYA (C1GXD8)
- Parastagonospora nodorum (strain SN15 / ATCC MYA-4574 / FGSC 10173) (Glume blotch fungus) (Phaeosphaeria nodorum): CPYA (Q0V1R1)
- Penicillium rubens (strain ATCC 28089 / DSM 1075 / NRRL 1951 / Wisconsin 54-1255) (Penicillium chrysogenum): cpyA (B6HPP6)
- Podospora anserina (strain S / ATCC MYA-4624 / DSM 980 / FGSC 10383) (Pleurage anserina): CPYA (B2AWD5)
- Pyrenophora tritici-repentis (strain Pt-1C-BFP) (Wheat tan spot fungus) (Drechslera tritici-repentis): cpyA (B2WKF1)
- Pyricularia oryzae (strain 70-15 / ATCC MYA-4617 / FGSC 8958) (Rice blast fungus) (Magnaporthe oryzae): CPYA (A4RPY8)
- Saccharomyces cerevisiae (strain ATCC 204508 / S288c) (Baker's yeast): ATG42 (P38109), PRC1 (P00729)
- Schizosaccharomyces pombe (strain 972 / ATCC 24843) (Fission yeast): cpy1 (O13849)
- Sclerotinia sclerotiorum (strain ATCC 18683 / 1980 / Ss-1) (White mold) (Whetzelinia sclerotiorum): cpyA (A7F4H5)
- Sordaria macrospora (strain ATCC MYA-333 / DSM 997 / K(L3346) / K-hell): CPYA (D1ZG13)
- Talaromyces marneffei (strain ATCC 18224 / CBS 334.59 / QM 7333) (Penicillium marneffei): cpyA (B6QAN5)
- Talaromyces stipitatus (strain ATCC 10500 / CBS 375.48 / QM 6759 / NRRL 1006) (Penicillium stipitatum): cpyA (B8M044)
- Trichophyton equinum (Horse ringworm fungus): CPYA (B8XGR4)
- Trichophyton mentagrophytes (strain ATCC MYA-4681 / CBS 112371) (Arthroderma benhamiae): CPYA (D4AZ71), ARB_05721 (D4ANB6), ARB_06361 (D4AQ54), ARB_02032 (D4B0Q6), ARB_01587 (D4AZG9), ARB_07161 (D4ASE6)
- Trichophyton rubrum (Athlete's foot fungus) (Epidermophyton rubrum): cpyA (Q5J6J0)
- Trichophyton tonsurans (Scalp ringworm fungus): CPYA (A5YCB8)
- Trichophyton verrucosum (strain HKI 0517): cpyA (D4DLI1)
- Triticum aestivum (Wheat): CBP3 (P11515)
- Uncinocarpus reesii (strain UAMH 1704) (Gymnoascus siglerae): cpyA (C4JNM2)
